Sco-GEM: Purine and Pyrimidine Biosynthesis
Organism: Streptomyces coelicolor A3(2)
20 reactions and 21 genes.
The model file names no subsystems; reactions are grouped by the subsystem or pathway that their identifiers have in BiGG, VMH, KEGG or MetaCyc, so a group may be only a fragment of its pathway.

1. adenylosuccinate synthase, EC 6.3.4.4
   L-Aspartate + GTP + IMP <=> N6-(1,2-Dicarboxyethyl)-AMP + GDP + 2 H+ + Phosphate  (cytoplasm)
   Genes: SCO3629

2. adenylsuccinate lyase, EC 4.3.2.2
   N6-(1,2-Dicarboxyethyl)-AMP <=> AMP + Fumarate  (cytoplasm)
   Genes: SCO1254

3. adenylosuccinate lyase, EC 4.3.2.2
   (S)-2-[5-Amino-1-(5-phospho-D-ribosyl)imidazole-4-carboxamido]succinate <=> 5-Amino-1-(5-Phospho-D-ribosyl)imidazole-4-carboxamide + Fumarate  (cytoplasm)
   Genes: SCO1254

4. phosphoribosylaminoimidazolecarboxamide formyltransferase, EC 2.1.2.3
   10-Formyltetrahydrofolate + 5-Amino-1-(5-Phospho-D-ribosyl)imidazole-4-carboxamide <=> 5-Formamido-1-(5-phospho-D-ribosyl)imidazole-4-carboxamide + 5,6,7,8-Tetrahydrofolate  (cytoplasm)
   Genes: purH [SCO4814]

5. IMP cyclohydrolase, EC 3.5.4.10
   H2O + IMP <=> 5-Formamido-1-(5-phospho-D-ribosyl)imidazole-4-carboxamide  (cytoplasm)
   Genes: purH [SCO4814]

6. phosphoribosylglycinamide formyltransferase, EC 2.1.2.2
   10-Formyltetrahydrofolate + N1-(5-Phospho-D-ribosyl)glycinamide <=> N2-Formyl-N1-(5-phospho-D-ribosyl)glycinamide + H+ + 5,6,7,8-Tetrahydrofolate  (cytoplasm)
   Genes: purN [SCO4813]

7. phosphoribosylformylglycinamidine synthase, EC 6.3.5.3
   ATP + N2-Formyl-N1-(5-phospho-D-ribosyl)glycinamide + L-Glutamine + H2O => ADP + 2-(Formamido)-N1-(5-phospho-D-ribosyl)acetamidine + L-Glutamate + H+ + Phosphate  (cytoplasm)
   Genes: SCD25.13 [SCO4077] and SCO4078 and SCO4079

8. phosphoribosylaminoimidazole synthase, EC 6.3.3.1
   ATP + 2-(Formamido)-N1-(5-phospho-D-ribosyl)acetamidine => ADP + 5-amino-1-(5-phospho-D-ribosyl)imidazole + 2 H+ + Phosphate  (cytoplasm)
   Genes: SCO4087

9. aspartate carbamoyltransferase, EC 2.1.3.2
   L-Aspartate + Carbamoyl phosphate <=> N-Carbamoyl-L-aspartate + H+ + Phosphate  (cytoplasm)
   Genes: pyrB [SCO1487]

10. dihydroorotase, EC 3.5.2.3
   (S)-Dihydroorotate + H2O <=> N-Carbamoyl-L-aspartate + H+  (cytoplasm)
   Genes: pyrC [SCO1486]

11. CTP synthase (glutamine), EC 6.3.4.2
   ATP + L-Glutamine + H2O + UTP => ADP + CTP + L-Glutamate + 2 H+ + Phosphate  (cytoplasm)
   Genes: pyrG [SCO1776]

12. dihydroorotic acid (menaquinone-9), EC 1.3.3.1
   (S)-Dihydroorotate + Menaquinone 9 => Menaquinol 9 + Orotate  (cytoplasm)
   Genes: SCO1482

13. orotate phosphoribosyltransferase, EC 2.4.2.10
   Orotidine 5'-phosphate + Diphosphate <=> Orotate + 5-Phospho-alpha-D-ribose 1-diphosphate  (cytoplasm)
   Genes: pyrE [SCO3650]

14. glutamine phosphoribosyldiphosphate amidotransferase, EC 2.4.2.14
   L-Glutamine + H2O + 5-Phospho-alpha-D-ribose 1-diphosphate => L-Glutamate + Diphosphate + 5-Phospho-beta-D-ribosylamine  (cytoplasm)
   Genes: SCO4086

15. phosphoribosylglycinamide synthase, EC 6.3.4.13
   ATP + Glycine + 5-Phospho-beta-D-ribosylamine => ADP + N1-(5-Phospho-D-ribosyl)glycinamide + H+ + Phosphate  (cytoplasm)
   Genes: SCO4068

16. IMP dehydrogenase, EC 1.1.1.205
   H2O + IMP + Nicotinamide adenine dinucleotide <=> H+ + Nicotinamide adenine dinucleotide - reduced + Xanthosine 5'-phosphate  (cytoplasm)
   Genes: (SCO4770 and SCD63.03 [SCO4771]) or SCO1461

17. Xanthosine-5'-phosphate:ammonia ligase (AMP-forming), EC 6.3.5.2
   ATP + Ammonium + Xanthosine 5'-phosphate => AMP + GMP + 2 H+ + Diphosphate  (cytoplasm)
   Genes: guaA [SCO4785]

18. GMP synthase, EC 6.3.5.2
   ATP + L-Glutamine + H2O + Xanthosine 5'-phosphate => AMP + L-Glutamate + GMP + 2 H+ + Diphosphate  (cytoplasm)
   Genes: guaA [SCO4785]

19. orotidine-5'-phosphate decarboxylase, EC 4.1.1.23
   H+ + Orotidine 5'-phosphate => CO2 + UMP  (cytoplasm)
   Genes: pyrF [SCO1481]

20. phosphoribosylaminoimidazolesuccinocarboxamide synthase, EC 6.3.2.6
   5-amino-1-(5-phospho-D-ribosyl)imidazole-4-carboxylate + L-Aspartate + ATP => (S)-2-[5-Amino-1-(5-phospho-D-ribosyl)imidazole-4-carboxamido]succinate + ADP + H+ + Phosphate  (cytoplasm)
   Genes: hemH [SCO4071]

Genes: SCO1254, SCO3629, purH, pyrB, pyrG, SCO1482, pyrC, purN, SCO4086, guaA, SCO4770, SCD63.03, SCO1461, pyrF, pyrE, SCO4068, SCO4087, hemH, SCD25.13, SCO4078, SCO4079